synj1 (ZFIN:ZDB-GENE-030131-9180)
GO-CAM causal activity model. Organism: Danio rerio.

Annotated activities:
- synj1 acts causally upstream of or within detection of visible light [mutant phenotype: PMID 11222552]
- synj1 acts causally upstream of or within chemical synaptic transmission [mutant phenotype: PMID 19424431]
- synj1 acts causally upstream of or within synapse organization [mutant phenotype: PMID 15470129]
- synj1 acts causally upstream of or within retina development in camera-type eye [mutant phenotype: PMID 9667001]
- synj1 acts causally upstream of or within retinal cone cell development [mutant phenotype: PMID 19827152]
- synj1 acts causally upstream of or within vesicle cytoskeletal trafficking [mutant phenotype: PMID 27417116]
- synj1 has phosphatidylinositol phosphate 4-phosphatase activity [direct assay: PMID 15470129]
- synj1 has phosphatidylinositol phosphate 5-phosphatase activity [direct assay: PMID 15470129]